mboa-7 (Membrane-bound acylglycerophosphatidylinositol O-acyltransferase mboa-7, Q19468), Caenorhabditis elegans

Lipid metabolism enzyme curated in SwissLipids (SLP:000000135). Curated reactions: 3.

- (5Z,8Z,11Z,14Z,17Z)-eicosapentaenoyl-CoA + 1-octadecanoyl-sn-glycero-3-phospho-1D-myo-inositol => 1-octadecanoyl-2-(5Z,8Z,11Z,14Z,17Z-eicosapentaenoyl)-sn-glycero-3-phospho-1D-myo-inositol + CoA [RHEA:36840]
- (5Z,8Z,11Z,14Z,17Z)-eicosapentaenoyl-CoA + 1-acyl-sn-glycero-3-phospho-1D-myo-inositol => 1-acyl-2-(5Z,8Z,11Z,14Z,17Z)-eicosapentaenoyl-sn-glycero-3-phospho-D-myo-inositol + CoA [RHEA:37012]
- (5Z,8Z,11Z,14Z)-eicosatetraenoyl-CoA + 1-acyl-sn-glycero-3-phospho-1D-myo-inositol => CoA + 1-acyl-2-arachidonoyl-sn-glycero-3-phospho-1D-myo-inositol(1-) [RHEA:37016]